ALPK1
Organism: Homo sapiens
Identifier: Q96QP1
Protein name: Alpha-protein kinase 1

Regulation collected from pathway and interaction resources:
Signalling regulators without a cited paper, each activates ALPK1: GNLY, IL2 [Wang]
Signalling regulators without a cited paper, each inhibits ALPK1: PHGDH [Wang]
FOXP3 (Forkhead box protein P3) regulates transcription of ALPK1 [HTRIdb; PMID 20554955]

Intercellular roles and location: intracellular, receptor